superpathway of sulfide oxidation (phototrophic sulfur bacteria)

Source: MetaCyc pathway diagram

Identifier: PWY-6676

Processes:
1. hydrogen sulfide + an electron-transfer quinone => an electron-transfer quinol + intracellular S0
   catalysed by: Sqr (inhibited by 2-n-nonyl-4-hydroxyquinoline-N-oxide, aurachin C); Sqr; sulfide:quinone reductase; sulfide:quinone reductase [plasma membrane]; Sqr [outer membrane-bounded periplasmic space]
2. intracellular S0 + a thiol => a perthiol + intracellular S0
3. a [Rhd protein]-L-cysteine + a perthiol => a [Rhd protein] persulfide + a thiol
   catalysed by: Rhd
4. a [TusA]-L-cysteine + a [Rhd protein] persulfide => a [Rhd protein]-L-cysteine + a [TusA sulfur-carrier protein]-S-sulfanyl-L-cysteine
   catalysed by: TusA
5. a [DsrE protein]-L-cysteine + a [TusA sulfur-carrier protein]-S-sulfanyl-L-cysteine => a [DsrE protein] persulfide + a [TusA]-L-cysteine
   catalysed by: DsrEFH hexamer (DsrE, DsrH, DsrF)
6. a [DsrE protein] persulfide + a [DsrC protein]-dithiol => a [DsrE protein]-L-cysteine + a [DsrC]-S-sulfanyl-L-cysteine
   catalysed by: DsrC
7. 3 A + a [DsrC]-S-sulfanyl-L-cysteine + 3 H2O => 3 A(H2) + a [DsrC]-S-sulfo-L-cysteine + H+
8. a [DsrC]-S-sulfo-L-cysteine => sulfite + a [DsrC protein] with an intramolecular disulfide bond + H+
9. A + a [DsrC protein]-dithiol => A(H2) + a [DsrC protein] with an intramolecular disulfide bond
   catalysed by: DsrK
10. A(H2) + APS <=> AMP + A + sulfite + 2 H+
   catalysed by: APS reductase (AprA, AprB); adenylylsulfate reductase (adenylylsulfate reductase α subunit, adenylylsulfate reductase β subunit, adenylylsulfate reductase α subunit); dissimilatory adenylyl-sulfate reductase (AprA, AprM, AprB); adenylylsulfate reductase; adenylylsulfate reductase (adenylylsulfate reductase β subunit, adenylylsulfate reductase α subunit); adenylylsulfate reductase (AprA, AprB)
11. sulfite + H2O + MQ => MQH2 + sulfate
   catalysed by: sulfite dehydrogenase (quinone) (SoeB, SoeC, SoeA)
12. ATP + H+ + sulfate <=> diphosphate + APS
   catalysed by: Sat; 3'-phosphoadenosine 5'-phosphosulfate synthase 1; ATP sulfurylase [chloroplast]; APS3; APS4; Met3 (needs or is activated by Mg2+) (inhibited by APS, AMP, hydrogen sulfide); sulfate adenylyltransferase; sulfate adenylyltransferase (CysN, CysD); assimilatory sulfate adenylyltransferase (CysD, CysN); 3'-phosphoadenosine 5'-phosphosulfate synthase 2
